Curated chemical-gene interactions, Comparative Toxicogenomics Database
Organism: Bos taurus

Interactions in context:
- the compound promotes the reaction [gamma-Aminobutyric Acid results in increased activity of [GABRA1 protein binds to GABRB1 protein]] (PMID 14664509)
- the compound promotes the reaction [gamma-Aminobutyric Acid results in increased activity of [GABRA1 protein co-treated with GABRB1 protein]] (PMID 16569037)

Compound: 1-octen-3-ol (MeSH C038844)
